Carbon
Rattus norvegicus, Comparative Toxicogenomics Database, MeSH D002244

Carbon analog results in decreased activity of protein:
- Edn1 (PMID 20214918)

Carbon results in increased expression of protein:
- Edn3 (PMID 11833973)

Effects on cell and tissue processes:
- Carbon results in increased positive regulation of cytosolic calcium ion concentration, in Pulmonary Artery, Myocytes, Smooth Muscle, Cells, Cultured (PMID 27939335)
